# D-glucosyl-N-acylsphingosine glucohydrolase
KEGG reaction R01498

Equation
Glucosylceramide + H2O <=> D-Glucose + N-Acylsphingosine

Compounds
H2O (C00001, H2O)
D-Glucose (C00031, C6H12O6)
N-Acylsphingosine (C00195, C19H36NO3R)
Glucosylceramide (C01190, C25H46NO8R)

Substrate-product pairs
N-Acylsphingosine / Glucosylceramide (RC00059)
D-Glucose / Glucosylceramide (RC00451)

Pathways
Sphingolipid metabolism (map00600)
Metabolic pathways (map01100)

Enzymes
glucosylceramidase (EC 3.2.1.45)
glycosylceramidase (EC 3.2.1.62)

Orthologs
glucosylceramidase (GBA, srfJ, K01201): human GBA1
non-lysosomal glucosylceramidase (GBA2, K17108): human GBA2; Arabidopsis AT1G33700, AT3G24180, AT4G10060, AT5G49900

Cross-references
RHEA: 13272
